Pathway figure: PRICKLE3 function, emphasizing its role and mechanisms of action in the stabilization of VANGL proteins
Paper: PRICKLE3 protects VANGL proteins from CK1-mediated phosphorylation and RNF43-mediated degradation. Katarzyna A. Radaszkiewicz, et al. Commun Biol. 2026;9(NA). PMC12859043, F8

Caption: Proposed model of PRICKLE3 function in regulating VANGL stability and WNT/PCP signaling. Top Protection from RNF43-mediated ubiquitination. PRICKLE3 disrupts this CK1ε/RNF43 feedback loop. It results in the stabilization of VANGL1/2 and ROR2 protein activation at the plasma membrane. Also, phosphorylation of membrane-bound VANGL1/2 is reduced. Bottom Negative regulation of WNT/PCP complexes by RNF43. Casein kinase 1ε plays a dual role in the regulation of WNT/PCP complexes. CK1ε phosphorylation is essential for the proper translocation of VANGL proteins to the plasma membrane. The activity of this kinase is also required for the function of the FZD and ROR, the WNT receptors and co-receptors. In addition, the enzymatic activity of the E3 ubiquitin ligase RNF43, a negative regulator of WNT signaling, is also promoted by CK1ε. As a result, WNT/PCP plasma membrane complexes are degraded. This relationship establishes a CK1ε/RNF43-mediated negative feedback loop that tightly controls the activation level of the PCP signaling pathway
